Organism: Mus musculus
Assembly: Heterodimer

Components:
- U2af2 (Splicing factor U2AF 65 kDa subunit, UniProt P26369), 1 copy
- Sf1 (Splicing factor 1, UniProt Q64213), 1 copy

Evidence: biological system reconstruction evidence based on orthology evidence used in manual assertion (ECO:0005544)
References: PMID 23273425, PMID 17024186

Complex: SF1-U2AF65 splicing factor complex
Complex Portal accession: CPX-5861

Spliceosome complexes that recognizes consensus sequences at the 3-prime splice sites of pre-mRNAs. Once bound to the pre-mRNA, U2af2 recruits the U2 small nuclear ribonucleoprotein particle (snRNP) to the assembling spliceosome. Phosphorylation of SF1 by Uhmk1 (P97343) enhances Sf1-U2af2 interactions and promotes assembly of the ternary complex of Sf1, U2af2, and the 3-prime splice site.

Properties: Buried solvent-accessible surface area 2200 A^2.

Gene Ontology: U2AF (GO:0089701); spliceosomal complex (GO:0005681); mRNA splicing, via spliceosome (GO:0000398); pre-mRNA 3'-splice site binding (GO:0030628); nucleus (GO:0005634)